L-valine biosynthesis in Bordetella pertussis (strain Tohama I / ATCC BAA-589 / NCTC 13251)

Class: Amino-acid biosynthesis

Sub-pathway: L-valine from pyruvate
Step 2 of 4: Ketol-acid reductoisomerase (NADP(+)), gene ilvC (BP0791), UniProt Q7VZU4, EC 1.1.1.86
  (2R)-2,3-dihydroxy-3-methylbutanoate + NADP(+) = (2S)-2-acetolactate + NADPH + H(+) [RHEA:22068]
  (2R,3R)-2,3-dihydroxy-3-methylpentanoate + NADP(+) = (S)-2-ethyl-2-hydroxy-3-oxobutanoate + NADPH + H(+) [RHEA:13493]
  Cofactors: Mg(2+)
  Function: Involved in the biosynthesis of branched-chain amino acids (BCAA). Catalyzes an alkyl-migration followed by a ketol-acid reduction of (S)-2-acetolactate (S2AL) to yield (R)-2,3-dihydroxy-isovalerate. In the isomerase reaction, S2AL is rearranged via a Mg-dependent methyl migration to produce 3-hydroxy-3-methyl-2-ketobutyrate (HMKB). In the reductase reaction, this 2-ketoacid undergoes a metal-dependent reduction by NADPH to yield (R)-2,3-dihydroxy-isovalerate.
  Evidence for the pathway: by sequence model
Step 3 of 4: Dihydroxy-acid dehydratase 1, gene ilvD1 (BP0289), UniProt Q7W069, EC 4.2.1.9
  (2R)-2,3-dihydroxy-3-methylbutanoate => 3-methyl-2-oxobutanoate + H2O [RHEA:24809]
  (2R,3R)-2,3-dihydroxy-3-methylpentanoate => (S)-3-methyl-2-oxopentanoate + H2O [RHEA:27694]
  Cofactors: [2Fe-2S] cluster, Mg(2+)
  Function: Functions in the biosynthesis of branched-chain amino acids. Catalyzes the dehydration of (2R,3R)-2,3-dihydroxy-3-methylpentanoate (2,3-dihydroxy-3-methylvalerate) into 2-oxo-3-methylpentanoate (2-oxo-3-methylvalerate) and of (2R)-2,3-dihydroxy-3-methylbutanoate (2,3-dihydroxyisovalerate) into 2-oxo-3-methylbutanoate (2-oxoisovalerate), the penultimate precursor to L-isoleucine and L-valine, respectively.
  Evidence for the pathway: by sequence model
Step 3 of 4: Dihydroxy-acid dehydratase 2, gene ilvD2 (BP3043), UniProt Q7VUN6, EC 4.2.1.9
  (2R)-2,3-dihydroxy-3-methylbutanoate => 3-methyl-2-oxobutanoate + H2O [RHEA:24809]
  (2R,3R)-2,3-dihydroxy-3-methylpentanoate => (S)-3-methyl-2-oxopentanoate + H2O [RHEA:27694]
  Cofactors: [2Fe-2S] cluster, Mg(2+)
  Function: Functions in the biosynthesis of branched-chain amino acids. Catalyzes the dehydration of (2R,3R)-2,3-dihydroxy-3-methylpentanoate (2,3-dihydroxy-3-methylvalerate) into 2-oxo-3-methylpentanoate (2-oxo-3-methylvalerate) and of (2R)-2,3-dihydroxy-3-methylbutanoate (2,3-dihydroxyisovalerate) into 2-oxo-3-methylbutanoate (2-oxoisovalerate), the penultimate precursor to L-isoleucine and L-valine, respectively.
  Evidence for the pathway: by sequence model
